Riboflavin biosynthesis in Shewanella piezotolerans (strain WP3 / JCM 13877)

Class: Cofactor biosynthesis

Sub-pathway: 2-hydroxy-3-oxobutyl phosphate from D-ribulose 5-phosphate
Step 1 of 1: 3,4-dihydroxy-2-butanone 4-phosphate synthase, gene ribB (swp_0169), UniProt B8CH19, EC 4.1.99.12
  D-ribulose 5-phosphate = (2S)-2-hydroxy-3-oxobutyl phosphate + formate + H(+) [RHEA:18457]
  Cofactors: Mg(2+), Mn(2+)
  Function: Catalyzes the conversion of D-ribulose 5-phosphate to formate and 3,4-dihydroxy-2-butanone 4-phosphate.
  Evidence for the pathway: by sequence model

Sub-pathway: 5-amino-6-(D-ribitylamino)uracil from GTP
Step 1 of 4: GTP cyclohydrolase-2, gene ribA (swp_3162), UniProt B8CQ07, EC 3.5.4.25
  GTP + 4 H2O = 2,5-diamino-6-hydroxy-4-(5-phosphoribosylamino)-pyrimidine + formate + 2 phosphate + 3 H(+) [RHEA:23704]
  Cofactors: Zn(2+)
  Function: Catalyzes the conversion of GTP to 2,5-diamino-6-ribosylamino-4(3H)-pyrimidinone 5'-phosphate (DARP), formate and pyrophosphate.
  Evidence for the pathway: by sequence model

Sub-pathway: riboflavin from 2-hydroxy-3-oxobutyl phosphate and 5-amino-6-(D-ribitylamino)uracil
Step 1 of 2: 6,7-dimethyl-8-ribityllumazine synthase, gene ribH (swp_1342), UniProt B8CJN2, EC 2.5.1.78
  (2S)-2-hydroxy-3-oxobutyl phosphate + 5-amino-6-(D-ribitylamino)uracil = 6,7-dimethyl-8-(1-D-ribityl)lumazine + phosphate + 2 H2O + H(+) [RHEA:26152]
  Function: Catalyzes the formation of 6,7-dimethyl-8-ribityllumazine by condensation of 5-amino-6-(D-ribitylamino)uracil with 3,4-dihydroxy-2-butanone 4-phosphate. This is the penultimate step in the biosynthesis of riboflavin.
  Evidence for the pathway: by sequence model
